Ethacrynic Acid
Meleagris gallopavo, Comparative Toxicogenomics Database, MeSH D004976

Interactions in context:
- GSTA1.1 protein results in increased glutathionylation of Ethacrynic Acid (PMID 21876218)
- GSTA1.2 protein results in increased glutathionylation of Ethacrynic Acid (PMID 21876218)
- GSTA1.3 protein results in increased glutathionylation of Ethacrynic Acid (PMID 21876218)
- GSTA2 protein results in increased glutathionylation of Ethacrynic Acid (PMID 21876218)
- GSTA3 protein results in increased glutathionylation of Ethacrynic Acid (PMID 21876218)
- GSTA3 protein results in increased metabolism of Ethacrynic Acid analog (PMID 23613737)
- GSTA4 protein results in increased glutathionylation of Ethacrynic Acid (PMID 21876218)
